ryk (ZFIN:ZDB-GENE-070209-277)
Organism: Danio rerio
Type: Gene Ontology causal activity model

Annotated activities:
- ryk has Wnt-protein binding [PMID 20660632]
- ryk acts causally upstream of or within release of sequestered calcium ion into cytosol [PMID 20660632]
- ryk acts causally upstream of or within convergent extension [PMID 22773843]
- ryk acts causally upstream of or within cell migration involved in gastrulation [PMID 20660632]
- ryk acts causally upstream of or within convergent extension involved in axis elongation [PMID 20660632]
- ryk acts causally upstream of or within dorsal convergence [PMID 20660632]
- ryk acts causally upstream of or within Wnt signaling pathway, calcium modulating pathway [PMID 20660632]
Other statements:
- ryk (located in plasma membrane) [PMID 20660632]